Degs2 (MGI:MGI:1917309)
Organism: Mus musculus
Type: Gene Ontology causal activity model

Annotated activities:
- Degs2 acts causally upstream of or within sphinganine metabolic process [PMID 11937514, PMID 16571104]
- Degs2 acts causally upstream of or within ceramide biosynthetic process [PMID 16571104]
- Degs2 acts causally upstream of or within sphingolipid biosynthetic process [PMID 11937514]
- Degs2 has sphingolipid C4-monooxygenase activity [PMID 15474011]
- Degs2 has sphingolipid delta-4 desaturase activity [PMID 11937514]